Hbb-bh1 (MGI:MGI:96024)
GO-CAM causal activity model. Organism: Mus musculus.

Annotated activities:
- Hbb-bh1 acts causally upstream of or within negative regulation of transcription by RNA polymerase II [PMID 17077320]